Target: MRAS
Organism: Homo sapiens
Identifier: O14807
Protein name: Ras-related protein M-Ras

Regulation collected from pathway and interaction resources:
SHOC2 (Leucine-rich repeat protein SHOC-2) activates MRAS [HINT, SIGNOR; PMID 35768504, 35830882, 35831509, 36175670, 10783161]
RAF1 (RAF proto-oncogene serine/threonine-protein kinase) acts on MRAS [DIP, HINT, HPRD, PhosphoPoint; PMID 20080631, 10498616]
BRAF (Serine/threonine-protein kinase B-raf) acts on MRAS [HPRD, PhosphoPoint; PMID 12138204]
FNTA (Protein farnesyltransferase/geranylgeranyltransferase type-1 subunit alpha) activates MRAS [SIGNOR; PMID 24294527]
FNTB (Protein farnesyltransferase subunit beta) activates MRAS [SIGNOR; PMID 24294527]
Signalling regulators without a cited paper, each activates MRAS: ARHGAP35, GATA1, HGF [KEGG]; IL9, PRKCA, PRKCB, PRKCG, RAPGEF2, RASGRF2, RASGRP1, RASGRP3, RASGRP4, SOS2 [Wang]; RASGRF1, RASGRP2, SOS1 [KEGG, Wang]
Signalling regulators without a cited paper, each inhibits MRAS: NF1, RASA1, RASA2 [Wang]
AR (Androgen receptor) regulates transcription of MRAS [HTRIdb; PMID 20610535]
Transcription factors without a cited paper, each regulates transcription of MRAS: E2F1 [ENCODE-proximal, PAZAR, RegNetwork, TRED, DoRothEA confidence A]
Binding partners, no direction known: RALGDS [BioGRID, HINT, HPRD; PMID 9400994, 10498616]

Intercellular roles and location: intracellular, plasma membrane
NetPath pathways: Interleukin-3 (IL-3)